Organism: Caldicellulosiruptor saccharolyticus (strain ATCC 43494 / DSM 8903 / Tp8T 6331)

Sub-pathway: L-isoleucine from 2-oxobutanoate
Step 2 of 4: Ketol-acid reductoisomerase (NADP(+)), gene ilvC (Csac_1144), UniProt A4XIL7, EC 1.1.1.86
  (2R)-2,3-dihydroxy-3-methylbutanoate + NADP(+) = (2S)-2-acetolactate + NADPH + H(+) [RHEA:22068]
  (2R,3R)-2,3-dihydroxy-3-methylpentanoate + NADP(+) = (S)-2-ethyl-2-hydroxy-3-oxobutanoate + NADPH + H(+) [RHEA:13493]
  Cofactors: Mg(2+)
  Evidence for the pathway: by sequence model
Step 3 of 4: Dihydroxy-acid dehydratase, gene ilvD (Csac_0836), UniProt A4XHR9, EC 4.2.1.9
  (2R)-2,3-dihydroxy-3-methylbutanoate => 3-methyl-2-oxobutanoate + H2O [RHEA:24809]
  (2R,3R)-2,3-dihydroxy-3-methylpentanoate => (S)-3-methyl-2-oxopentanoate + H2O [RHEA:27694]
  Cofactors: [2Fe-2S] cluster, Mg(2+)
  Function: Functions in the biosynthesis of branched-chain amino acids. Catalyzes the dehydration of (2R,3R)-2,3-dihydroxy-3-methylpentanoate (2,3-dihydroxy-3-methylvalerate) into 2-oxo-3-methylpentanoate (2-oxo-3-methylvalerate) and of (2R)-2,3-dihydroxy-3-methylbutanoate (2,3-dihydroxyisovalerate) into 2-oxo-3-methylbutanoate (2-oxoisovalerate), the penultimate precursor to L-isoleucine and L-valine, respectively.
  Evidence for the pathway: by sequence model

Pathway: L-isoleucine biosynthesis (amino-acid biosynthesis) in Caldicellulosiruptor saccharolyticus (strain ATCC 43494 / DSM 8903 / Tp8T 6331).
